MNXR103296: PSSA2 hs 16 0 20 4

Reaction: Pe hs 16 0 20 4 (MNXM148409) + L-serine (MNXM737787) = Ps hs 16 0 20 4 (MNXM148482) + ethanolamine (MNXM218)
Not balanced or not checked.
Compounds:
- Pe hs 16 0 20 4 (MNXM148409; biggM:pe_hs_16_0_20_4)
- L-serine (MNXM737787; chebi:33384), C3H7NO3, charge 0, SMILES [NH3+][C@@H](CO)C(=O)[O-]
- Ps hs 16 0 20 4 (MNXM148482; biggM:ps_hs_16_0_20_4)
- ethanolamine (MNXM218; chebi:57603), C2H8NO, charge 1, SMILES [NH3+]CCO

The same reaction in each source database:
- BiGG PSSA2_hs_16_0_20_4 (PSSA2 hs 16 0 20 4): Ethanolamine + Ps hs 16 0 20 4[c] = L-Serine + Pe hs 16 0 20 4[c]
